Pathway figure: Peptidoglycan biosynthesis reference pathway
Paper: Peptidoglycan synthesis in Tannerella forsythia: scavenging is the modus operandi. Angela Ruscitto, et al. Mol Oral Microbiol. 2018 Apr;33(2):125-132. PMC6167743, F1
Automatic matches of the figure's words to Homo sapiens gene names (unchecked): PAEP, CAVIN4, TRIM54

Caption: Peptidoglycan biosynthesis reference pathway. Enzymes catalyzing each reaction are in italics font; homologs of enzymes (MurA, MurB and GlmU) highlighted in red are not found in T. forsythia. Gln, glutamine; UTP, uridine triphosphate; PEP, phosphoenol pyruvate; NADPH, nicotinamide adenine dinucleotide phosphate (reduced form); L-Ala, L-alanine; D-Glu, L-glutamic acid; A2pm, di-aminopimelic (DAP) acid; DLys; D-lysine.
